Regulon: XylR regulon
Organism: Thermotoga sp. RQ2
Source: RegPrecise 3
Regulator type: Transcription factor
Regulation mode: repressor
Size: 27 genes in 8 operons
Method: comparative genomics reconstruction; positions are relative to the first gene's start codon
Biological process: Xylose utilization
Effector: Xylose; Glucose
Regulator family: ROK
Regulator locus tag: TRQ2_0837
Regulog: XylR - Thermotogales

Regulated operons:
Operon xtpN-bgaL
  Site: GAAATTTCTTTAGAGGAAAAAAT at -51 (score 5.4)
  xtpN (TRQ2_0622): Predicted xylose oligosaccharide ABC transporter, substrate-binding component
  bgaL (TRQ2_0621): Beta-galactosidase (EC 3.2.1.23)
Operon xynA3
  Site: GTTTTTTCCTTTCTGAAAATAAC at -40 (score 5.2)
  xynA3 (TRQ2_1549): Endo-1,4-beta-xylanase C precursor (EC 3.2.1.8)
Operon xylA-TM1668
  Site: ATAATTGATTGATAGAAAAAATT at -38 (score 5)
  xylA (TRQ2_1162): Xylose isomerase (EC 5.3.1.5)
  TM1668 (TRQ2_1161): conserved hypothetical protein
Operon xylR-adhB-xylF-xylU-xylE-xylK-xylB
  Site: ATTATTTCCCGCATATAATTAAT at -61 (score 5.2)
  xylR (TRQ2_0837): Xylose-responsive transcription regulator, ROK family
  adhB (TRQ2_0836): Iron-containing alcohol dehydrogenase
  xylF (TRQ2_0835): Xylose ABC transporter, permease component
  xylU (TRQ2_0834): Acetyl xylan esterase XylU (EC 3.1.1.41)
  xylE (TRQ2_0833): Xylose ABC transporter, substrate-binding component
  xylK (TRQ2_0832): Xylose ABC transporter, ATP-binding component
  xylB (TRQ2_0831): Xylulose kinase (EC 2.7.1.17)
Operon xloE-xloF-xloG-xloK-xloL-xyl3-axeA
  Site: AATATTTCCCGAAAGGAAAAAAT at -53 (score 5.8)
  xloE (TRQ2_0876): Xylose oligosaccharides ABC transporter, sugar-binding protein
  xloF (TRQ2_0875): Xylose oligosaccharides ABC transporter, permease protein 1
  xloG (TRQ2_0874): Xylose oligosaccharides ABC transporter, permease protein 2
  xloK (TRQ2_0873): Xylose oligosaccharides ABC transporter, ATP-binding protein 1
  xloL (TRQ2_0872): Xylose oligosaccharides ABC transporter, ATP-binding protein 2
  xyl3 (TRQ2_0871): Beta-xylosidase (EC 3.2.1.37)
  axeA (TRQ2_0870): Acetyl xylan esterase (EC 3.1.1.41)
Operon xynB
  Site: ATTTTTTCCTTTCGGGAAATATT at -189 (score 5.8)
  xynB (TRQ2_0877): Endo-1,4-beta-xylanase B ( EC 3.2.1.8 )
Operon xynA1
  Site: ATTTTTTCTTTACAAAAAATAAC at -87 (score 5.8)
  xynA1 (TRQ2_0885): Endo-1,4-beta-xylanase A precursor (EC 3.2.1.8)
Operon xtpF-xtpG-xtpK-xtpL-xtpE-aguA
  Site: GTTATTTTTTGTAAAGAAAAAAT at -254 (score 5.8)
  xtpF (TRQ2_0886): Xylan oligosaccharide ABC transporter, permease component 1
  xtpG (TRQ2_0887): Xylan oligosaccharide ABC transporter, permease component 2
  xtpK (TRQ2_0888): Xylan oligosaccharide ABC transporter, ATP-binding protein 1
  xtpL (TRQ2_0889): Xylan oligosaccharide ABC transporter, ATP-binding protein 2
  xtpE (TRQ2_0890): Xylan oligosaccharide ABC transporter, substrate-binding component
  aguA (TRQ2_0891): Alpha-glucuronidase (EC 3.2.1.139)
